Relations of Homo sapiens Xanthurenate-8-O-beta-D-glucoside in Recon X, through Pathway Commons
Pathway Commons derived these pairs by rule from the database's reactions. Any PMIDs belong to those reactions, and may not test the pair.

Xanthurenate-8-O-beta-D-glucoside is produced from 2-oxoglutarate(2-) [PMID 10409626].
Xanthurenate-8-O-beta-D-glucoside is used to produce 2-oxoglutarate(2-) [PMID 10409626].
Xanthurenate-8-O-beta-D-glucoside reacts with L-glutamate(1-) [PMID 10409626].